MNXR158090: Transport of Bile Acid, Tauroursodeoxycholate, Active Transport

Reaction: H(+) [side 1] + ADP [side 1] + tauroursodeoxycholate [side 2] + phosphate [side 1] = ATP [side 1] + tauroursodeoxycholate [side 1] + H2O [side 1]
Mass and charge balanced. Transport between compartments.
Compounds:
- H(+) (MNXM1; mnx:PROTON), H, charge 1, SMILES [H+]
- ADP (MNXM40333; chebi:456216), C10H12N5O10P2, charge -3, SMILES NC1=NC=NC2=C1N=CN2[C@@H]1O[C@H](COP(=O)([O-])OP(=O)([O-])[O-])[C@@H](O)[C@H]1O
- tauroursodeoxycholate (MNXM730341; chebi:132028), C26H44NO6S, charge -1, SMILES C[C@H](CCC(=O)NCCS(=O)(=O)[O-])[C@H]1CC[C@H]2[C@@H]3[C@@H](O)C[C@@H]4C[C@H](O)CC[C@]4(C)[C@H]3CC[C@]12C
- phosphate (MNXM9; chebi:43474), HO4P, charge -2, SMILES [H]OP(=O)([O-])[O-]
- ATP (MNXM3; chebi:30616), C10H12N5O13P3, charge -4, SMILES NC1=NC=NC2=C1N=CN2[C@@H]1O[C@H](COP(=O)([O-])OP(=O)([O-])OP(=O)([O-])[O-])[C@@H](O)[C@H]1O
- H2O (WATER; mnx:WATER), H2O, charge 0, SMILES [H]O[H]

The same reaction in each source database:
- BiGG HC02195te (Transport of Bile Acid, Tauroursodeoxycholate, Active Transport): ADP C10H12N5O10P2 [cytosol] + H+ [cytosol] + Phosphate [cytosol] + Tauroursodeoxycholate [extracellular] = ATP C10H12N5O13P3 [cytosol] + H2O H2O [cytosol] + Tauroursodeoxycholate [cytosol]
- VMH HC02195te: Water [cytosol] + ATP [cytosol] + tauroursodeoxycholate [cytosol] => h [cytosol] + ADP [cytosol] + hydrogenphosphate [cytosol] + tauroursodeoxycholate [extracellular]
